1-Dehydro-[6]-gingerdione (cpd17843) in ModelSEED biochemistry

formula C17H22O4, charge 0; SMILES CCCCC/C(O)=C/C(=O)/C=C/c1ccc(O)c(OC)c1; InChIKey GPNSDXAINXYRNZ-YYKRUEADSA-N

KEGG C17746

Formed in:
- S-Adenosyl-L-methionine + 1-(3,4-Dihydroxyphenyl)-1-decene-3,5-dione <=> S-Adenosyl-homocysteine + H+ + 1-Dehydro-[6]-gingerdione (rxn14387, EC 2.1.1.-)
- H2O + H+ + Malonyl-CoA + Feruloyl-CoA + Hexanoyl-CoA <=> 3 CoA + 2 CO2 + 1-Dehydro-[6]-gingerdione (rxn15793)
Consumed in:
- 4 H+ + 1-Dehydro-[6]-gingerdione <=> [6]-Gingerol (rxn15796)